Reaction: (6E)-8-oxogeranial = cis-trans-Iridodial
Not balanced or not checked.
Compounds:
- (6E)-8-oxogeranial (MNXM1790; chebi:64239), C10H14O2, charge 0, SMILES C/C(C=O)=C\CC/C(C)=C/C=O
- cis-trans-Iridodial (MNXM735329; chebi:182940), C10H16O2, charge 0, SMILES C[C@H](C=O)[C@H]1CC[C@H](C)[C@H]1C=O

The same reaction in each source database:
- KEGG: (6E)-8-Oxogeranial <=> Iridodial
- ModelSEED: 2 H+ + 8-Oxogeranial = Iridodial

Names: R02008

Source identifiers: KEGG R02008, ModelSEED rxn15295
MetaNetX MNXR107275
